Organism: Homo sapiens
Source: DisGeNet, disease

Members (28):
1. ADIPOR1, ADIPOR2, AR, BMAL1, CACNA2D2, CCN2, CEBPA, CEBPB, CYP17A1, CYP19A1, DHFR, ESR1, ESR2, FSHB, LEP, LEPR, LHB, LIF, MAPK1, MAPK3, MTHFR, NR1I2, NR2F2, NR5A2, PAPPA, PRL, SMO, TP53

Category: Female sterility